Candidate Homo sapiens genes, from OCR of the figure and alias matching: BDNF, CORT, GC, MUC5B, MUC2, MUC6, MUC13, MUC1, MUC4, MUC16, TLR10, TLR2, FOXP3, IL4, IL2

Caption: Mechanisms of action of probiotics. (A) Competitive adhesion and exclusion of potential pathogens. Probiotics create a hostile environment via changes in luminal pH as well as production of bacteriocins and biosurfactants. (B) Stimulation of intestinal epithelial cell (IEC) proliferation and epithelial barrier enhancement. Probiotics modulate IECs-dependent mucin production through regulation of several MUC genes. Moreover, probiotics enhance epithelial barrier and tight junctions due to their modulation of the NF-κB, MAPK PI3K/Akt and PKCs signalling pathways. (C) Interaction of probiotics and their metabolites (mainly short-chain fatty acids (SCFAs) and tryptophane) with the enteric nervous system. Probiotics modulate neurocognitive processes and epithelial barrier balance via vagus and enteric nerves; probiotics also affect the hypothalamic–pituitary–adrenal (HPA) axis via the regulation of several neurotransmitter levels, including CORT and/or ACTH, BDNF, 5-HT, c-Fos, DA, ACh and GABA. (D) Interaction of probiotics with the immune system: (i) regulation of Th1/Th2 cytokine balance and activation of CD4+ Foxp3+ Treg cells; (ii) increased levels of B cell-dependent secretory IgA (sIgA) and concomitant reduction in IgE levels; and (iii) downregulation of NF-κB signalling pathway and subsequent inhibition of inflammatory cytokines expression. Abbreviations: GC: goblet cell; PI3K: phosphatidylinositol 3-kinase; PKC: protein kinase C; EC: enteroendocrine cells; SCFA: short-chain fatty acid; CCK: cholecystokinin; CRF: corticotropin-releasing factor; ACTH: adrenocorticotropic hormone; CORT: corticosteroid; BDNF: brain-derived neurotrophic factor; 5-HT: 5 hydroxytryptamine; GABA: γ-aminobutyric acid; DA: dopamine; ACH: acetylcholine; TLR: Toll-like receptor; TNF-α: Tumor Necrosis Factor α; IFN-γ: Interferon γ; TGF-β: Transforming Growth Factor β; IL-2: Interleukin 2; IL-4: Interleukin 4; IL-5: Interleukin 5; IL-10: Interleukin 10; IL-13: Interleukin 13; Th0: T Cell Naive; Th1: Type 1 Helper T cell; Th2: Type 2 Helper T cell; IgA: immunoglobulin A; IgE: immunoglobulin E; DC: dendritic cells; BAFF: B cell-activating factor
Paper: Impact of Probiotics on the Prevention and Treatment of Gastrointestinal Diseases in the Pediatric Population. José Antonio García-Santos, et al. Int J Mol Sci. 2023 Jun;24(11). PMC10253478, F1
Pathway figure: Action of probiotics
